Relations of Homo sapiens JMJD1C-AS1 in Comparative Toxicogenomics Database, through Pathway Commons
This database curates links between chemicals and genes. Its gene-to-gene pairs are inferred by rule, often only because both genes are linked to the same chemical, so the cited papers may not show a direct effect.

JMJD1C-AS1 has its expression controlled by NOG [PMID 27188386].
JMJD1C-AS1 is affected by 17beta-hydroxy-5alpha-androstan-3-one [PMID 29581250]; S-(1,2-dichlorovinyl)-L-cysteine [PMID 35811015]; cisplatin [PMID 27392435]; dorsomorphin [PMID 27188386]; lipopolysaccharide [PMID 35811015]; methotrexate [PMID 24449571]; phenylmercury acetate [PMID 27188386]; triclosan [PMID 30510588]; valproic acid [PMID 25979313, 28001369, 29154799].